Biotin biosynthesis in Francisella tularensis subsp. holarctica (strain LVS)

Class: Cofactor biosynthesis

Sub-pathway: biotin from 7,8-diaminononanoate
Step 1 of 2: ATP-dependent dethiobiotin synthetase BioD, gene bioD (FTL_1275), UniProt Q2A2V6, EC 6.3.3.3
  (7R,8S)-7,8-diammoniononanoate + CO2 + ATP = (4R,5S)-dethiobiotin + ADP + phosphate + 3 H(+) [RHEA:15805]
  Cofactors: Mg(2+)
  Location: Cytoplasm
  Function: Catalyzes a mechanistically unusual reaction, the ATP-dependent insertion of CO2 between the N7 and N8 nitrogen atoms of 7,8-diaminopelargonic acid (DAPA, also called 7,8-diammoniononanoate) to form a ureido ring.
  Evidence for the pathway: by sequence model
Step 2 of 2: Biotin synthase, gene bioB (FTL_1272), UniProt Q2A2V9, EC 2.8.1.6
  (4R,5S)-dethiobiotin + (sulfur carrier)-SH + 2 reduced [2Fe-2S]-[ferredoxin] + 2 S-adenosyl-L-methionine = (sulfur carrier)-H + biotin + 2 5'-deoxyadenosine + 2 L-methionine + 2 oxidized [2Fe-2S]-[ferredoxin] [RHEA:22060]
  Cofactors: [4Fe-4S] cluster, [2Fe-2S] cluster
  Function: Catalyzes the conversion of dethiobiotin (DTB) to biotin by the insertion of a sulfur atom into dethiobiotin via a radical-based mechanism.
  Evidence for the pathway: by sequence model
